Pathway figure: Metabolic perturbations in classic galactosemia beyond the Leloir pathway: insights from an untargeted metabolomic study
Paper: Metabolic perturbations in classic galactosemia beyond the Leloir pathway: insights from an untargeted metabolomic study. S. Taylor Fischer, et al. J Inherit Metab Dis. ;42(2):254-263. PMC6414239, F1
Automatic matches of the figure's words to Homo sapiens gene names (unchecked): GALT, GLC1P, GALE

Caption: (A) Enzymes of the Leloir pathway are presented in italic font. Classic galactosemia results from profound deficiency of the middle enzyme, galactose 1-phosphate uridylyltransferase.
